Podocyte injury induced by mechanical stretch
Mechanical Stress and Protective Mechanisms in Podocytes: Insights into Hypertensive Nephropathy. Si-Jia Du, et al. Int J Mol Sci. 2025 Oct;26(19). PMC12525279, F2

Mechanism of podocyte injury induced by mechanical stretch. Mechanical stress activates Piezo1 and TRPC6 channels, leading to Ca2+ influx and subsequent remodeling of the F-actin cytoskeleton. Concurrently, mechanical stretch stimulates arachidonic acid metabolism via COX-2, generating PGE2, which binds to the EP4 receptor, activating the PKA signaling pathway and thereby disrupting the actin cytoskeleton. Ang II activates AT1R, thereby initiating the MAPK, TGF-β, and PI3K signaling cascades, ultimately resulting in the downregulation of nephrin, induction of apoptosis, and reorganization of the cytoskeleton. The downregulation of KLF15 leads to the alleviation of inhibition on both the Wnt/β-catenin and TGF-β signaling pathways, resulting in the activation of the fibrotic pathway. Mechanical stress leads to increased SPARC expression, which can inhibit podocyte proliferation and facilitate ECM deposition. Mechanical stress also enhances actin polymerization through fascin-1 dephosphorylation while simultaneously disrupting focal adhesions, thereby compromising cell–matrix adhesion. The translocation of zyxin to actin-rich regions, along with the destabilization of integrin-associated proteins talin-1 and vinculin, accelerates focal adhesion disassembly. These molecular changes collectively result in impaired integrity of the glomerular filtration barrier, characterized by protein leakage, foot process effacement, and podocyte detachment. Overall, these pathophysiological alterations contribute to the progression of renal fibrosis. TRPC6: transient receptor potential canonical 6; PGE2: prostaglandin E2; COX-2: cyclooxygenase-2; EP4: E-prostanoid receptor 4; PKA: protein kinase A; Ang II: angiotensin II; AT1R: angiotensin II type 1 receptor; MAPK: mitogen-activated protein kinase; TGF-β: transforming growth factor-β; PI3K: phosphatidylinositol 3-kinase; KLF15: Krüppel-like Factor 15; SPARC: secreted protein acidic and rich in cysteine; ECM: extracellular matrix. The solid arrow denotes promotion; the dashed arrow represents the direction of force transmission or zyxin translocation; the bidirectional arrow indicates interaction; and the T-shaped arrow signifies inhibition

Possible Homo sapiens genes, matched automatically to the figure's text: TRPC6, CTNNB1, RHOA, SPARC, RHO
